SynGO synapse annotation of Pdlim5
GO-CAM causal activity model. Organism: Rattus norvegicus.
Rationale: Figure 1, 2: PDLIM5 (aka. ENH, Enigma Homolog) and SPAR (Spine-Associated RapGAP, gene SIPA1L1) co-immunoprecipitated and interacted in yeast two-hybrid. Figure 7: overexpression of PDLIM5a in cultured hippocampal neurons reduced mature mushroom shaped spines and increased thin filopodia-like structures. In contrast, overexpressing PDLIM5b and a PDLIM5a construct lacking LIM domains 2 and 3 caused a significant increase in dendritic spine head size, suggesting that the PDLIM5a overexpression phenotype was conditional on its binding to SPAR. Knockdown of PDLIM5a had the same effect as overexpression of PDLIM5b and PDLIM5a-ΔLIM. Figure 8: postsynaptic localization of PDLIM5 is increased upon PKC activation in cultured hippocampal neurons at 27DIV.. Experimental description: M&M: "For spine morphology studies, hippocampal primary neuronal cultures prepared from embryonic day (E) 18-19 rat embryos were plated at high density (~750 cells mm-2)" antibody: "PDLIM5 antibodies GU8 were produced by immunization of rabbits with pMal-PDLIM5 PDZ domain (Cocalico Biologicals)." constructs: "PDLIM5a, PDLIM5b, and Enigma cDNAs were obtained by PCR from a rat brain Marathon cDNA library using amino- and carboxy-terminus primers and cloned into vector HA-GW1 or myc-GW1. Deletion constructs were generated by PCR with appropriate primers. For PDLIM5 and Enigma deletions in pGAD10, regions are denoted in Fig. 1A. HA-PDLIM5aΔLIM in GW1 lacks aa477-497. Deletions for SPAR-Act2 domain cloned in pBHA were ΔN (aa 1313-1505), ΔNC (aa 1313-1415) and ΔC (1216-1415)."
Gene products: Pdlim5

Annotated activities:
1. activity of Pdlim5 [cell-based assay, confocal microscopy, over expression analysis: PMID 19900557]
   part of: regulation of postsynapse assembly (occurs in glutamatergic synapse (part of hippocampal formation)) [PMID 19900557]